Enrichment of adenine nucleotide catabolites in pulmonary arterial blood during exercise
Metabolic Signatures of Exercise in Human Plasma. Gregory D. Lewis, et al. Sci Transl Med. ;2(33):33ra37-33ra37. PMC3010398, F3

(A) Enrichment of adenine nucleotide catabolites in pulmonary arterial blood during exercise. (Left) Intramuscular and extracellular metabolic reactions in the adenine nucleotide catabolism pathway. (Right) Patterns of change of individual metabolites in peripheral plasma from subjects undergoing ETT as well as pulmonary arterial (PA) and superior vena cava (SVC) plasma from subjects undergoing CPET. * P<0.05 for between group differences in metabolite levels in PA plasma vs. SVC plasma. ** P<0.05 for comparison of PA plasma metabolite levels vs. baseline.(B). Enrichment of tricarboxylic acid cycle intermediates in pulmonary arterial blood during exercise. (Right) Patterns of change in individual TCA cycle intermediates in peripheral plasma from subjects undergoing ETT as well as in pulmonary arterial (PA) and superior vena cava (SVC) plasma from subjects undergoing CPET. * P<0.05 for between group differences in metabolite levels in PA plasma vs. SVC plasma. ** P<0.05 for comparison of PA plasma metabolite levels vs. baseline
